NLGN4Y
Organism: Homo sapiens
Protein name: Neuroligin-4, Y-linked

Receptors in cell-cell communication lists:
NRXN1 (Neurexin-1): listed by CellPhoneDB v5, NicheNet v2; Signaling by Neuroligin; ligand-receptor; PMID 29100073
NRXN2 (Neurexin-2): listed by CellPhoneDB v5, NicheNet v2; Signaling by Neuroligin; ligand-receptor; PMID 29100073
NRXN3 (Neurexin-3): listed by CellPhoneDB v5, NicheNet v2; ligand-receptor; PMID 29100073